Reactions and enzymes of one metabolic pathway
- UDP-N-acetylglucosamine-undecaprenyl-phosphate N-acetylglucosaminephosphotransferase (EC 2.7.8.33) [Escherichia coli K-12 wecA; Bacillus subtilis subsp. subtilis str. 168 tagO]: UDP-N-acetyl-alpha-D-glucosamine + ditrans,octacis-undecaprenyl phosphate = UMP + N-acetyl-alpha-D-glucosaminyl-diphospho-ditrans,octacis-undecaprenol
   note: natural substrates
   ids: KEGG R08856; MetaCyc GLCNACPTRANS-RXN; BRENDA BR49478
-  (EC 2.4.1): GDP-beta-L-fucose + beta-D-Glc-(1rarr3)-alpha-D-GalNAc-PP-Und = GDP + alpha-L-Fuc-(1rarr4)-beta-D-Glc-(1rarr3)-alpha-D-GalNAc-PP-Und + H+
   note: natural substrates
   ids: MetaCyc RXN-21947
-  (EC 2.4.1): UDP-alpha-D-glucose + alpha-D-GalNAc-PP-Und = UDP + beta-D-Glc-(1rarr3)-alpha-D-GalNAc-PP-Und + H+
   note: natural substrates
   ids: MetaCyc RXN-21948
-  (EC 2.4.1): GDP-N-acetyl-alpha-D-perosamine + alpha-L-Fuc-(1rarr4)-beta-D-Glc-(1rarr3)-alpha-D-GalNAc-PP-Und = GDP + alpha-D-Rha4NAc-(1rarr3)-alpha-L-Fuc-(1rarr4)-beta-D-Glc-(1rarr3)-alpha-D-GalNAc-PP-Und + H+
   note: natural substrates
   ids: MetaCyc RXN-21949
- N-acetyl-alpha-D-glucosaminyl-diphospho-ditrans,octacis-undecaprenol 4-epimerase (EC 5.1.3.26): N-acetyl-alpha-D-glucosaminyl-diphospho-ditrans,octacis-undecaprenol = N-acetyl-alpha-D-galactosaminyl-diphospho-ditrans,octacis-undecaprenol
   note: natural substrates
   ids: MetaCyc RXN-14572; BRENDA BR50723
- no enzyme assigned: alpha-D-Rha4NAc-(1rarr3)-alpha-L-Fuc-(1rarr4)-beta-D-Glc-(1rarr3)-alpha-D-GalNAc-PP-Und + H+ = alpha-D-Rha4NAc-(1rarr3)-alpha-L-Fuc-(1rarr4)-beta-D-Glc-(1rarr3)-alpha-D-GalNAc-PP-Und + H+
   note: natural substrates
   ids: MetaCyc RXN-22142
-  (EC 2.4.99): alpha-D-Rha4NAc-(1rarr3)-alpha-L-Fuc-(1rarr4)-beta-D-Glc-(1rarr3)-alpha-D-GalNAc-PP-Und = Escherichia coli serotype O:157 O antigen + di-trans,octa-cis-undecaprenyl diphosphate + H+
   note: natural substrates, protein
   ids: MetaCyc RXN-22143
Gene names in square brackets are Swiss-Prot proteins with that EC number.

Pathway: Escherichia coli serotype O:157/Salmonella enterica serotype O:30 O antigen biosynthesis (MetaCyc pathway; reactions matched in BKMS-react)